Pathway: L-leucine biosynthesis
Organism: Shewanella denitrificans (strain OS217 / ATCC BAA-1090 / DSM 15013)

Class: Amino-acid biosynthesis

Sub-pathway: L-leucine from 3-methyl-2-oxobutanoate
Step 1 of 4: 2-isopropylmalate synthase, gene leuA (Sden_0334), UniProt Q12SE7, EC 2.3.3.13
  3-methyl-2-oxobutanoate + acetyl-CoA + H2O = (2S)-2-isopropylmalate + CoA + H(+) [RHEA:21524]
  Cofactors: Mn(2+)
  Location: Cytoplasm
  Function: Catalyzes the condensation of the acetyl group of acetyl-CoA with 3-methyl-2-oxobutanoate (2-ketoisovalerate) to form 3-carboxy-3-hydroxy-4-methylpentanoate (2-isopropylmalate).
  Evidence for the pathway: by sequence model
Step 2 of 4: 3-isopropylmalate dehydratase small subunit, gene leuD (Sden_0337), UniProt Q12SE4, EC 4.2.1.33
  (2R,3S)-3-isopropylmalate = (2S)-2-isopropylmalate [RHEA:32287]
  Evidence for the pathway: by sequence model
